Ortholog: two-component system, repressor protein LuxO
KEGG ortholog K10912
Symbol: luxO

Pathways:
* Two-component system (map02020)
* Quorum sensing (map02024)
* Biofilm formation - Vibrio cholerae (map05111)

Functional classification:
* KEGG Orthology (KO) > Brite Hierarchies > Protein families: signaling and cellular processes > Two-component system
* Two-component system > Lux family > LuxQN/CqsS-LuxU-LuxO (quorum sensing)

Cross-references:
* COG: COG2204
* GO: 0000156

References:
* Freeman JA and Bassler BL. A genetic analysis of the function of LuxO, a two-component response regulator involved in quorum sensing in Vibrio harveyi. Mol Microbiol 31:665-77 (1999) doi:10.1046/j.1365-2958.1999.01208.x
* Milton DL. Quorum sensing in vibrios: complexity for diversification. Int J Med Microbiol 296:61-71 (2006) doi:10.1016/j.ijmm.2006.01.044
* Waters CM and Bassler BL. Quorum sensing: cell-to-cell communication in bacteria. Annu Rev Cell Dev Biol 21:319-46 (2005) PMID:16212498 [V.harveyi]
* Henke JM and Bassler BL. Three parallel quorum-sensing systems regulate gene expression in Vibrio harveyi. J Bacteriol 186:6902-14 (2004) PMID:15466044 [V.harveyi, V. cholerae]
